MNXR169256: thromboxane-A synthase

Reaction: malonaldehyde + (12S)-hydroxy-(5Z,8E,10E)-heptadecatrienoate = prostaglandin H2
Mass and charge balanced.
Compounds:
- malonaldehyde (MNXM1108374; chebi:566274), C3H4O2, charge 0, SMILES O=CCC=O
- (12S)-hydroxy-(5Z,8E,10E)-heptadecatrienoate (MNXM728293; chebi:90694), C17H27O3, charge -1, SMILES CCCCC[C@H](O)/C=C/C=C/C/C=C\CCCC(=O)[O-]
- prostaglandin H2 (MNXM730289; chebi:57405), C20H31O5, charge -1, SMILES CCCCC[C@H](O)/C=C/[C@@H]1[C@@H](C/C=C\CCCC(=O)[O-])[C@@H]2C[C@H]1OO2
EC numbers: 5.3.99.5 (thromboxane-A synthase)

The same reaction in each source database:
- MetaCyc RXN-23397: prostaglandin H2 => 12S-HHTrE + malondialdehyde
- Rhea 48644: prostaglandin H2 = (12S)-hydroxy-(5Z,8E,10E)-heptadecatrienoate + malonaldehyde
